A KEGG reference pathway (all organisms)

## Orthologs on the map
  20S proteasome subunit alpha 6 (PSMA1, K02725) [EC 3.4.25.1]: human PSMA1; budding yeast PRE5
  20S proteasome subunit alpha 2 (PSMA2, K02726) [EC 3.4.25.1]: human PSMA2; budding yeast PRE8
  20S proteasome subunit alpha 7 (PSMA3, K02727) [EC 3.4.25.1]: human PSMA3; budding yeast PRE10
  20S proteasome subunit alpha 3 (PSMA4, K02728) [EC 3.4.25.1]: human PSMA4; budding yeast PRE9
  20S proteasome subunit alpha 5 (PSMA5, K02729) [EC 3.4.25.1]: human PSMA5; budding yeast PUP2
  20S proteasome subunit alpha 1 (PSMA6, K02730) [EC 3.4.25.1]: human PSMA6; budding yeast SCL1
  20S proteasome subunit alpha 4 (PSMA7, K02731) [EC 3.4.25.1]: human PSMA8, PSMA7; budding yeast PRE6
  20S proteasome subunit beta 6 (PSMB1, K02732) [EC 3.4.25.1]: human PSMB1; budding yeast PRE7
  20S proteasome subunit beta 10 (PSMB10, MECL1, K02733) [EC 3.4.25.1]: human PSMB10
  20S proteasome subunit beta 4 (PSMB2, K02734) [EC 3.4.25.1]: human PSMB2; budding yeast PRE1
  20S proteasome subunit beta 3 (PSMB3, K02735) [EC 3.4.25.1]: human PSMB3; budding yeast PUP3
  20S proteasome subunit beta 7 (PSMB4, K02736) [EC 3.4.25.1]: human PSMB4; budding yeast PRE4
  20S proteasome subunit beta 5 (PSMB5, K02737) [EC 3.4.25.1]: human PSMB5; budding yeast PRE2
  20S proteasome subunit beta 1 (PSMB6, K02738) [EC 3.4.25.1]: human PSMB6; budding yeast PRE3
  20S proteasome subunit beta 2 (PSMB7, K02739) [EC 3.4.25.1]: human PSMB7; budding yeast PUP1
  20S proteasome subunit beta 8 (PSMB8, LMP7, K02740) [EC 3.4.25.1]: human PSMB8
  20S proteasome subunit beta 9 (PSMB9, LMP2, K02741) [EC 3.4.25.1]: human PSMB9
  26S proteasome regulatory subunit N1 (PSMD2, RPN1, K03028): human PSMD2; budding yeast RPN1
  26S proteasome regulatory subunit N10 (PSMD4, RPN10, K03029): human PSMD4; budding yeast RPN10
  26S proteasome regulatory subunit N11 (PSMD14, RPN11, K03030): human PSMD14; budding yeast RPN11
  26S proteasome regulatory subunit N12 (PSMD8, RPN12, K03031): human PSMD8; budding yeast RPN12
  26S proteasome regulatory subunit N2 (PSMD1, RPN2, K03032): human PSMD1; budding yeast RPN2
  26S proteasome regulatory subunit N3 (PSMD3, RPN3, K03033): human PSMD3; budding yeast RPN3
  26S proteasome regulatory subunit N5 (PSMD12, RPN5, K03035): human PSMD12; budding yeast RPN5
  26S proteasome regulatory subunit N6 (PSMD11, RPN6, K03036): human PSMD11; budding yeast RPN6
  26S proteasome regulatory subunit N7 (PSMD6, RPN7, K03037): human PSMD6; budding yeast RPN7
  26S proteasome regulatory subunit N8 (PSMD7, RPN8, K03038): human PSMD7; budding yeast RPN8
  26S proteasome regulatory subunit N9 (PSMD13, RPN9, K03039): human PSMD13; budding yeast RPN9
  26S proteasome regulatory subunit T1 (PSMC2, RPT1, K03061): human PSMC2; budding yeast RPT1
  26S proteasome regulatory subunit T2 (PSMC1, RPT2, K03062): human PSMC1; budding yeast RPT2
  26S proteasome regulatory subunit T3 (PSMC4, RPT3, K03063): human PSMC4; budding yeast RPT3
  26S proteasome regulatory subunit T4 (PSMC6, RPT4, K03064): human PSMC6; budding yeast RPT4
  26S proteasome regulatory subunit T5 (PSMC3, RPT5, K03065): human PSMC3; budding yeast RPT5
  26S proteasome regulatory subunit T6 (PSMC5, RPT6, K03066): human PSMC5; budding yeast RPT6
  proteasome regulatory subunit (psmR, K03420)
  proteasome alpha subunit (psmA, prcA, K03432) [EC 3.4.25.1]
  proteasome beta subunit (psmB, prcB, K03433) [EC 3.4.25.1]
  interferon gamma (IFNG, K04687): human IFNG
  26S proteasome regulatory subunit N13 (RPN13, K06691): human ADRM1; budding yeast RPN13
  26S proteasome regulatory subunit N4 (PSMD9, RPN4, K06693): human PSMD9; budding yeast NAS2
  proteasome activator subunit 1 (PA28 alpha) (PSME1, K06696): human PSME1
  proteasome activator subunit 2 (PA28 beta) (PSME2, K06697): human PSME2
  proteasome activator subunit 3 (PA28 gamma) (PSME3, K06698): human PSME3
  proteasome activator subunit 4 (PSME4, K06699): human PSME4; budding yeast BLM10
  proteasome inhibitor subunit 1 (PI31) (PSMF1, K06700): human PSMF1
  26 proteasome complex subunit DSS1 (SHFM1, DSS1, K10881): human SEM1; budding yeast SEM1
  20S proteasome subunit beta 11 (PSMB11, K11598) [EC 3.4.25.1]: human PSMB11
  proteasome maturation protein (POMP, UMP1, K11599): human POMP; budding yeast UMP1
  proteasome-associated ATPase (mpa, K13527)

The pathway described above: Proteasome
KEGG reference pathway map03050
Class: Genetic Information Processing > Folding, sorting and degradation

The proteasome is a protein-destroying apparatus involved in many essential cellular functions, such as regulation of cell cycle, cell differentiation, signal transduction pathways, antigen processing for appropriate immune responses, stress signaling, inflammatory responses, and apoptosis. It is capable of degrading a variety of cellular proteins in a rapid and timely fashion and most substrate proteins are modified by ubiquitin before their degradation by the proteasome. The proteasome is a large protein complex consisting of a proteolytic core called the 20S particle and ancillary factors that regulate its activity in various ways. The most common form is the 26S proteasome containing one 20S core particle and two 19S regulatory particles that enable the proteasome to degrade ubiquitinated proteins by an ATP-dependent mechanism. Another form is the immunoproteasome containing two 11S regulatory particles, PA28 alpha and PA28 beta, which are induced by interferon gamma under the conditions of intensified immune response. Other regulatory particles include PA28 gamma and PA200. Although PA28 gamma also belongs to a family of activators of the 20S proteasome, it is localized within the nucleus and forms a homoheptamer. PA28 gamma has been implicated in the regulation of cell cycle progression and apoptosis. PA200 has been identified as a large nuclear protein that stimulates proteasomal hydrolysis of peptides.

## Network elements (human)
  26S proteasome-mediated protein degradation (N01029)

## Related pathways
  Ubiquitin mediated proteolysis (map04120)

## Cross-references
  GO: 0000502

## References
  Hirano Y et al. Large- and small-scale purification of mammalian 26S proteasomes. Methods Enzymol 399:227-40 (2005) doi:10.1016/S0076-6879(05)99015-0
  Saeki Y and Tanaka K. Cell biology: two hands for degradation. Nature 453:460-1 (2008) doi:10.1038/453460a
  Smith DM et al. Proteasomes and their associated ATPases: a destructive combination. J Struct Biol 156:72-83 (2006) doi:10.1016/j.jsb.2006.04.012
  Strehl B et al. Interferon-gamma, the functional plasticity of the ubiquitin-proteasome system, and MHC class I antigen processing. Immunol Rev 207:19-30 (2005) doi:10.1111/j.0105-2896.2005.00308.x
  Darwin KH. Prokaryotic ubiquitin-like protein (Pup), proteasomes and pathogenesis. Nat Rev Microbiol 7:485-91 (2009) doi:10.1038/nrmicro2148
  Tomko RJ Jr and Hochstrasser M. Molecular architecture and assembly of the eukaryotic proteasome. Annu Rev Biochem 82:415-45 (2013) doi:10.1146/annurev-biochem-060410-150257
  Budenholzer L et al. Proteasome Structure and Assembly. J Mol Biol 429:3500-3524 (2017) doi:10.1016/j.jmb.2017.05.027
  Cloos J et al. (Immuno)proteasomes as therapeutic target in acute leukemia. Cancer Metastasis Rev 36:599-615 (2017) doi:10.1007/s10555-017-9699-4
  Sakata E et al. Localization of the proteasomal ubiquitin receptors Rpn10 and Rpn13 by electron cryomicroscopy. Proc Natl Acad Sci U S A 109:1479-84 (2012) doi:10.1073/pnas.1119394109
  PubMed ids linked to this entry: 16181324, 16338359, 16919475, 18497808, 19483713, 22215586, 23495936, 28583440, 29071527
